Organism: Homo sapiens
Source: CollecTRI2
Regulator class: candidate transcription cofactor
Content: signed links from curated resources and from text mining of abstracts (ExTRI2); counts in brackets are statements of an increase or a decrease

Activated targets (30):
- WNT3A (Wnt family member 3A): ExTRI2; PMID 34257574
- POU5F1 (POU class 5 homeobox 1): ExTRI2; PMID 28103575
- TDRD1 (tudor domain containing 1): ExTRI2; PMID 19345100
- CTNNB1 (catenin beta 1): ExTRI2; PMID 31262447
- CD24 (CD24 molecule): ExTRI2; PMID 37070109
- MYC (MYC proto-oncogene, bHLH transcription factor): ExTRI2 (6 up, 0 down); PMID 25193865, 28103575
- MMP2 (matrix metallopeptidase 2): ExTRI2 (2 up, 0 down); PMID 32323829, 30613011
- NOP56 (NOP56 ribonucleoprotein): ExTRI2; PMID 35411481
- TWIST1 (twist family bHLH transcription factor 1): ExTRI2; PMID 26622742
- CXXC4 (CXXC finger protein 4): ExTRI2; PMID 20460113
- STAT3 (signal transducer and activator of transcription 3): ExTRI2 (4 up, 0 down); PMID 16377660, 20460541, 37070109, 36811102
- BCL2L2 (BCL2 like 2): ExTRI2; PMID 36811102
- CCNA2 (cyclin A2): ExTRI2; PMID 26373553
- BCL2L1 (BCL2 like 1): ExTRI2 (5 up, 0 down); PMID 16377660, 20460541, 37070109, 36811102
- GATA6 (GATA binding protein 6): ExTRI2; PMID 28103575
- KLF4 (KLF transcription factor 4): ExTRI2; PMID 28103575
- CDH2 (cadherin 2): ExTRI2; PMID 26622742
- DDIT3 (DNA damage inducible transcript 3): ExTRI2; PMID 30401887
- NANOG (Nanog homeobox): ExTRI2; PMID 28103575
- CABLES1 (Cdk5 and Abl enzyme substrate 1): ExTRI2; PMID 20460113
- PMAIP1 (phorbol-12-myristate-13-acetate-induced protein 1): ExTRI2; PMID 30401887
- VIM (vimentin): ExTRI2 (2 up, 0 down); PMID 26622742, 32323829
- RHOA (ras homolog family member A): ExTRI2; PMID 25193865
- MMP9 (matrix metallopeptidase 9): ExTRI2 (3 up, 0 down); PMID 23104504, 26622742, 26775345, 32323829
- HDAC3 (histone deacetylase 3): ExTRI2; PMID 29555935
- CCND1 (cyclin D1): ExTRI2 (4 up, 1 down); PMID 20460541, 31262447, 37070109, 20460113, 36811102
- FAP (fibroblast activation protein alpha): ExTRI2; PMID 32323829
- CDK2 (cyclin dependent kinase 2): ExTRI2; PMID 26373553
- SOX2 (SRY-box transcription factor 2): ExTRI2 (2 up, 0 down); PMID 28103575, 37070109
- ACTA1 (actin alpha 1, skeletal muscle): ExTRI2; PMID 32323829

Repressed targets (9):
- ATF2 (activating transcription factor 2): ExTRI2; PMID 35794855
- PIWIL1 (piwi like RNA-mediated gene silencing 1): ExTRI2; PMID 17446352
- CDK8 (cyclin dependent kinase 8): ExTRI2; PMID 20460113
- CDH1 (cadherin 1): ExTRI2; PMID 26622742
- KRT8 (keratin 8): ExTRI2; PMID 25113562
- TP53 (tumor protein p53): ExTRI2 (0 up, 3 down); PMID 22303479, 25113562
- PTEN (phosphatase and tensin homolog): ExTRI2; PMID 34313525
- LXN (latexin): ExTRI2; PMID 23992744
- FAS (Fas cell surface death receptor): ExTRI2; PMID 25113562

Targets with no sign in the literature, given a positive sign by the database's default rules (9):
- BMAL1 (basic helix-loop-helix ARNT like 1): ExTRI2; PMID 28903391
- CD9 (CD9 molecule): ExTRI2; PMID 16261612
- CLOCK (clock circadian regulator): ExTRI2; PMID 28903391
- GJC1 (gap junction protein gamma 1): ExTRI2; PMID 16261612
- GPAT2 (glycerol-3-phosphate acyltransferase 2, mitochondrial): ExTRI2; PMID 23611983
- ITGA6 (integrin subunit alpha 6): ExTRI2; PMID 16261612
- PDGFRB (platelet derived growth factor receptor beta): ExTRI2; PMID 16261612
- SLC2A1 (solute carrier family 2 member 1): ExTRI2; PMID 16261612
- THY1 (Thy-1 cell surface antigen): ExTRI2; PMID 16261612

Regulator: PIWIL2 (piwi like RNA-mediated gene silencing 2)
